UDP-N-acetyl-alpha-D-quinovosamine dehydrogenase
KEGG ortholog K24310
Symbol: wbpV, wreQ
EC: 1.1.1.426

Reactions catalysed
- UDP-2-acetamido-4-dehydro-2,6-dideoxyglucose + NADPH + H+ <=> UDP-2-acetamido-2,6-dideoxy-alpha-D-glucose + NADP+ (R12556)
- UDP-2-acetamido-4-dehydro-2,6-dideoxyglucose + NADH + H+ <=> UDP-2-acetamido-2,6-dideoxy-alpha-D-glucose + NAD+ (R12760)

Pathways
- O-Antigen nucleotide sugar biosynthesis (map00541)
- Metabolic pathways (map01100)
- Biosynthesis of nucleotide sugars (map01250)

Modules
- UDP-QuiNAc biosynthesis, UDP-GlcNAc => UDP-QuiNAc (M01009)

Functional classification
- Enzymes > 1. Oxidoreductases > 1.1  Acting on the CH-OH group of donors > 1.1.1  With NAD+ or NADP+ as acceptor > 1.1.1.426  UDP-N-acetyl-alpha-D-quinovosamine dehydrogenase

Cross-references
- COG: COG0451
- GO: 0102538

References
- Belanger M et al. Functional analysis of genes responsible for the synthesis of the B-band O antigen of Pseudomonas aeruginosa serotype O6 lipopolysaccharide. Microbiology 145 ( Pt 12):3505-21 (1999) doi:10.1099/00221287-145-12-3505
- Li T et al. In vitro biosynthesis and chemical identification of UDP-N-acetyl-d-quinovosamine (UDP-d-QuiNAc). J Biol Chem 289:18110-20 (2014) doi:10.1074/jbc.M114.555862
